17-Methyl-3-(2,4-cyclopentadien-1-ylidene)-5alpha-androstane-17beta-ol
KEGG compound C14879

Properties
- Formula: C25H36O
- Exact mass: 352.2766
- Mol weight: 352.5527

Cross-references
- PubChem: 17395877
- ChEBI: 79406
- NIKKAJI: J2.789.675H
